OR1S2 (olfactory receptor, family 1, subfamily S, member 2)
Signalling relations curated in SPIKE. Organism: Homo sapiens.

- Member of: Olfactory receptors-F1 (family)